# Fructose metabolism
Organism: Homo sapiens
SIGNOR pathway: SIGNOR-FX

Fructose catabolism mainly takes place in the liver. Fructose is first phosphorylated by fructokinase to form fructose-1-phosphate, bypassing the main regulatory step of glycolysis. Fructose-1-phosphate is then split by aldolase B into dihydroxyacetone phosphate (DHAP) and glyceraldehyde. DHAP can enter glycolysis or gluconeogenesis directly, while glyceraldehyde is converted by triose kinase into glyceraldehyde-3-phosphate, another glycolysis intermediate. In this way, fructose enters the main metabolic pathways, providing triose phosphates that can be used to make ATP, glucose, or fats depending on the body's needs.

Causal relations, from stimulus to outcome:
1. Food intake (phenotype) [extracellular] up-regulates beta-D-fructofuranose (small molecule).
  Evidence (PMID 29388924; Homo sapiens): Glucose is the predominant form of circulating sugar in animals, while sucrose, the disaccharide composed of equal portions of glucose and fructose, is the predominant circulating sugar in plants. As plants form the basis of the food chain, herbivores and omnivores are highly adapted to use sucrose for energetic and biosynthetic needs.
2. ALDH1A1 (Aldehyde dehydrogenase 1A1) up-regulates the quantity of D-glycerate (small molecule) by chemical modification.
  Evidence (PMID 23444097; Homo sapiens): Aldehyde dehydrogenases (ALDHs) couple the oxidation of aldehydes to the reduction of NAD(P)(+) . These enzymes have gained importance as they have been related to the detoxification of aldehydes generated in several diseases involving oxidative stress.
3. ALDOB (Fructose-bisphosphate aldolase B) up-regulates the quantity of glycerone phosphate(2-) (small molecule) by chemical modification.
  Evidence (PMID 10970798; Homo sapiens): Fructoaldolases (EC 4.1.2.13) catalyse the specific and reversible cleavage of fructose 1,6-bisphosphate (FBP) and fructose 1-phosphate (F1P) into dihydroxyacetone phosphate and D-glyceraldehyde 3-phosphate or D-glyceraldehyde respectively
4. ALDOB up-regulates the quantity of D-glyceraldehyde (small molecule) by chemical modification.
  Evidence (PMID 10970798; Homo sapiens): Fructoaldolases (EC 4.1.2.13) catalyse the specific and reversible cleavage of fructose 1,6-bisphosphate (FBP) and fructose 1-phosphate (F1P) into dihydroxyacetone phosphate and D-glyceraldehyde 3-phosphate or D-glyceraldehyde respectively
5. MAPK3 (Mitogen-activated protein kinase 3) stabilizes GLYCTK by phosphorylation at Ser220 (NTIRKALsQLKGGGL).
  Evidence (PMID 40467571; Homo sapiens, U-87MG cell): Mechanistically, glucose deprivation-activated ERK1 phosphorylates GLYCTK2 at serine 220 directly, which prevents STUB1 (ubiquitin E3 ligase) binding, thereby abrogating the ubiquitination and degradation of GLYCTK2. ERK1 phosphorylates GLYCTK2 at S220 to promotes its stability
6. KHK (Ketohexokinase) up-regulates the quantity of beta-D-fructofuranose 1-phosphate(2-) (small molecule) by chemical modification.
  Evidence (PMID 38971308; Homo sapiens): KHK catalyzes the phosphorylation of the C1 hydroxyl of fructose to generate fructose-1-phosphate (F-1P)
7. STUB1 (E3 ubiquitin-protein ligase CHIP) destabilizes GLYCTK by ubiquitination.
  Evidence (PMID 40467571; Homo sapiens, U-87MG cell): Mechanistically, glucose deprivation-activated ERK1 phosphorylates GLYCTK2 at serine 220 directly, which prevents STUB1 (ubiquitin E3 ligase) binding, thereby abrogating the ubiquitination and degradation of GLYCTK2. ERK1 phosphorylates GLYCTK2 at S220 to promotes its stability
8. beta-D-fructofuranose 1-phosphate(2-) (small molecule) up-regulates the activity of glycerone phosphate(2-) (small molecule) as its precursor.
  Evidence (PMID 10970798; Homo sapiens): Fructoaldolases (EC 4.1.2.13) catalyse the specific and reversible cleavage of fructose 1,6-bisphosphate (FBP) and fructose 1-phosphate (F1P) into dihydroxyacetone phosphate and D-glyceraldehyde 3-phosphate or D-glyceraldehyde respectively
9. beta-D-fructofuranose 1-phosphate(2-) (small molecule) up-regulates the activity of D-glyceraldehyde (small molecule) as its precursor.
  Evidence (PMID 10970798; Homo sapiens): Fructoaldolases (EC 4.1.2.13) catalyse the specific and reversible cleavage of fructose 1,6-bisphosphate (FBP) and fructose 1-phosphate (F1P) into dihydroxyacetone phosphate and D-glyceraldehyde 3-phosphate or D-glyceraldehyde respectively
10. D-glycerate (small molecule) up-regulates the activity of 3-phosphonato-D-glycerate(3-) (small molecule) as its precursor.
  Evidence (PMID 40467571; Homo sapiens): GLYCTK catalyzes the formation of 3-phosphate glycerol from glycerol in plants, fungi, and non autotrophic bacteria, while catalyzing the formation of 2-phosphate glycerol from glycerol in animals and methylotrophic bacteria
11. D-glyceraldehyde (small molecule) up-regulates the activity of D-glycerate (small molecule) as its precursor.
  Evidence (PMID 23444097; Homo sapiens): Aldehyde dehydrogenases (ALDHs) couple the oxidation of aldehydes to the reduction of NAD(P)(+) . These enzymes have gained importance as they have been related to the detoxification of aldehydes generated in several diseases involving oxidative stress.
12. D-glyceraldehyde (small molecule) up-regulates the activity of D-glyceraldehyde 3-phosphate(2-) (small molecule) as its precursor.
  Evidence (PMID 24569995; Homo sapiens): Triokinase (EC 2.7.1.28) catalyzes the third and final step of the classical Hers pathway for fructose metabolism: the 1-OH group of the sugar is phosphorylated by fructokinase, the product fructose 1-phosphate is converted to dihydroxyacetone phosphate and d-glyceraldehyde by aldolase B, and finally d-glyceraldehyde (GA)4 is phosphorylated to d-glyceraldehyde 3-phosphate by triokinase
13. beta-D-fructofuranose (small molecule) up-regulates the activity of beta-D-fructofuranose 1-phosphate(2-) (small molecule) as its precursor.
  Evidence (PMID 38971308; Homo sapiens): KHK catalyzes the phosphorylation of the C1 hydroxyl of fructose to generate fructose-1-phosphate (F-1P)
14. GLYCTK (Glycerate kinase) up-regulates the quantity of 3-phosphonato-D-glycerate(3-) (small molecule) by chemical modification.
  Evidence (PMID 40467571; Homo sapiens): GLYCTK catalyzes the formation of 3-phosphate glycerol from glycerol in plants, fungi, and non autotrophic bacteria, while catalyzing the formation of 2-phosphate glycerol from glycerol in animals and methylotrophic bacteria
15. 3-phosphonato-D-glycerate(3-) (small molecule) up-regulates Glycolysis (phenotype).
  Evidence (PMID 29388924; Homo sapiens): Both fructose-derived DHAP and GA3P enter the glycolytic/gluconeogenic metabolite pool at the triose-phosphate level, and these metabolites have numerous metabolic fates.

Genes: ALDH1A1, ALDOB, GLYCTK, KHK, MAPK3, STUB1